HIV-1 modulation of autophagy during early infection and viral non-productive bystander cell contact, and in persistent infected cells/tissues
The Interplay of HIV and Autophagy in Early Infection. Romina Cabrera-Rodríguez, et al. Front Microbiol. 2021;12:661446. PMC8113651, FIGURE 1

HIV-1 modulation of autophagy during early infection and viral non-productive bystander cell contact, and in persistent infected cells/tissues. Cell scheme summarizing the effect of HIV-1 on autophagy and associated factors in different HIV-1 scenarios. (A) HIV-1 Env mediates autophagy inhibition during early infection in CD4+ T cells. Autophagy associated factors affected by HIV-1 Env signaling are shown in blue boxes. (B) This scheme shows that HIV-1 Env requires active ARF6 associated autophagy factor for productive infection in CD4+ T cells. (C) This panel shows autophagy associated factors (blue boxes) that are activated during non-productive virus-bystander cell contacts. This HIV-1 Env-triggered late autophagy activation leads to CD4+ cell death. (D) This panel shows autophagy associated factors (in blue boxes) that are activated by HIV-1 infection in persistent infected cells and/or tissues. Arrow colors represent the reported positive (green) and negative (red) effects on the different steps of the viral life cycle, with dotted arrows signaling the HIV-1 activation pathway. This figure supports the information summarized in . Cell schemes were created with BioRender.com.

Automatic matches of the figure's words to Homo sapiens gene names (unchecked): ARF6, RPTOR, CD4, MTOR, BNIP3, ATG5, ATG7, AN, BECN1, PEX14, CAT
